# gga-miR-1741

Organism: Gallus gallus
Source: miRTarBase
Content: experimentally tested microRNA to target interactions; genes are those of the organism named

Repressed targets with strong evidence (1):
- SLC35B4 (solute carrier family 35 member B4): qRT-PCR, Fluorescence reporter assay; PMID 23100621
